Possible Homo sapiens genes, matched automatically to the figure's text: DDT

Caption: Pathway Inhibition by DDT. DDT alters the levels of human chorionic gonadotropin (hCG) and Luteinizing Hormone (LH) by inhibition of cAMP and β-arrestin pathways.
Paper: Effects of Dichlorodiphenyltrichloroethane on the Female Reproductive Tract Leading to Infertility and Cancer: Systematic Search and Review. Shermeen Syed, et al. Toxics. 2023 Sep;11(9):725. PMC10536953, F6
Pathway figure: Dichlorodiphenyltrichloroethane on the Female Reproductive Tract Leading to Infertility and Cancer: Systematic Search and Review
